Selenocysteinyl-tRNA(Sec) biosynthesis in Bartonella henselae (strain ATCC 49882 / DSM 28221 / CCUG 30454 / Houston 1) (Rochalimaea henselae)

Class: Aminoacyl-tRNA biosynthesis

Sub-pathway: L-seryl-tRNA(Sec) from L-serine and tRNA(Sec)
Step 1 of 1: Serine--tRNA ligase, gene serS (BH05610), UniProt Q6G419, EC 6.1.1.11
  tRNA(Ser) + L-serine + ATP = L-seryl-tRNA(Ser) + AMP + diphosphate + H(+) [RHEA:12292]
  tRNA(Sec) + L-serine + ATP = L-seryl-tRNA(Sec) + AMP + diphosphate + H(+) [RHEA:42580]
  Location: Cytoplasm
  Function: Catalyzes the attachment of serine to tRNA(Ser). Is also able to aminoacylate tRNA(Sec) with serine, to form the misacylated tRNA L-seryl-tRNA(Sec), which will be further converted into selenocysteinyl-tRNA(Sec).
  Evidence for the pathway: by sequence model
